DUSP2 (dual specificity phosphatase 2)
Signalling relations curated in SPIKE. Organism: Homo sapiens.

Upstream: MIR122 inhibits (-) DUSP2. Luciferase activity assay [Tsai 2009, PMID 19296470]